ST7
Type: protein
Organism: Homo sapiens
Identifier: Q9NRC1
Protein name: Suppressor of tumorigenicity 7 protein

Curated causal relations that act on it:
- DCAF4 (DDB1- and CUL4-associated factor 4) destabilizes ST7 by binding.
  Evidence (PMID 30945288; Homo sapiens, colonic epithelial cell): We found that both CUL4A and CUL4B can form an E3 complex with DNA damage-binding protein 1 (DDB1) and DDB1-CUL4-associated factor 4 (DCAF4). In vitro and in vivo ubiquitination analyses indicate that CRL4DCAF4 E3 ligase specifically directs degradation of ST7 (suppression of tumorigenicity 7).
- Cullin4-RBX1-DDB1 (complex: RBX1, CUL4A, DDB1, CRBN) destabilizes ST7 by polyubiquitination.
  Evidence (PMID 30945288; Homo sapiens, colonic epithelial cell): We found that both CUL4A and CUL4B can form an E3 complex with DNA damage-binding protein 1 (DDB1) and DDB1-CUL4-associated factor 4 (DCAF4). In vitro and in vivo ubiquitination analyses indicate that CRL4DCAF4 E3 ligase specifically directs degradation of ST7 (suppression of tumorigenicity 7).
- SMARCA1 (SWI/SNF-related matrix-associated actin-dependent regulator of chromatin subfamily A member 1) represses the expression of ST7 by transcriptional regulation.
  Evidence (PMID 15485929): Human SWI/SNF-associated PRMT5 methylates histone H3 arginine 8 and negatively regulates expression of ST7 and NM23 tumor suppressor genes.